Recon3D flux-consistent model: Glutamate metabolism
Organism: Homo sapiens
16 reactions and 16 genes.

reaction | equation | compartment | EC | gene rule | PMID
ALATA_L: L-Alanine Transaminase | 2-Oxoglutarate + L-Alanine <=> Pyruvate + L-Glutamate | cytosol | 2.6.1.2 | GPT or GPT2 | 11863375
GLUDC: Glutamate Decarboxylase | Proton + L-Glutamate => Carbon Dioxide + 4-Aminobutanoate | cytosol | 4.1.1.15 | GAD1 or GAD2 or GAD1 | 1924293, 8088791
GLNS: Glutamine Synthetase | Ammonium + Adenosine Triphosphate + L-Glutamate => Proton + Adenosine Diphosphate + Orthophosphate + L-Glutamine | cytosol | 6.3.1.2 | GLUL or LGSN | -
HMR_9802: Glutaminase | Water + L-Glutamine => Ammonium + L-Glutamate | cytosol | 3.5.1.2, 3.5.1.38 | GLS2 | 11015561, 11130979, 17267261, 6704422
CBPSam: Carbamoyl-Phosphate Synthase (Ammonia), Mitochondrial | 2 Adenosine Triphosphate + Bicarbonate + Ammonium => 2 Proton + 2 Adenosine Diphosphate + Orthophosphate + Carbamoyl Phosphate | mitochondrion | 6.3.4.16 | CPS1 or CPS1 | 10347186, 12853138
GLUNm: Glutaminase, Mitochondrial | Water + L-Glutamine => L-Glutamate + Ammonium | mitochondrion | 3.5.1.2 | GLS or GLS2 or GLS2 | 10719215, 12579526
ABTArm: 4-Aminobutyrate Transaminase, Reversible, Mitochondrial | 2-Oxoglutarate + 4-Aminobutanoate <=> L-Glutamate + Succinic Semialdehyde | mitochondrion | 2.6.19.4 | ABAT or ABAT | 10407778, 7721088
GLUDxm: Glutamate Dehydrogenase (NAD), Mitochondrial | Water + Nicotinamide Adenine Dinucleotide + L-Glutamate <=> Proton + 2-Oxoglutarate + Nicotinamide Adenine Dinucleotide - Reduced + Ammonium | mitochondrion | 1.4.1.3 | GLUD2 or GLUD1 | 12324473, 3368458
GLUDym: Glutamate Dehydrogenase (NADP), Mitochondrial | Water + Nicotinamide Adenine Dinucleotide Phosphate + L-Glutamate <=> Proton + Nicotinamide Adenine Dinucleotide Phosphate - Reduced + 2-Oxoglutarate + Ammonium | mitochondrion | 1.4.1.4 | GLUD2 or GLUD1 | 12324473, 3368458
r0178: Succinate-Semialdehyde:NAD+ Oxidoreductase | Water + Nicotinamide Adenine Dinucleotide + Succinic Semialdehyde <=> 2 Proton + Nicotinamide Adenine Dinucleotide - Reduced + Succinate | mitochondrion | 1.2.1.24 | ALDH5A1 | 3190233, 656447, 7616245, 7814412
r0179: Succinate-Semialdehyde:NADP+ Oxidoreductase | Water + Nicotinamide Adenine Dinucleotide Phosphate + Succinic Semialdehyde => 2 Proton + Nicotinamide Adenine Dinucleotide Phosphate - Reduced + Succinate | mitochondrion | 1.2.1.16 | - | 4066712, 7814412
4OHBUTm: Formation of 4-Hydroxy-Butyrate | Proton + Nicotinamide Adenine Dinucleotide - Reduced + Succinic Semialdehyde => Nicotinamide Adenine Dinucleotide + 4-Hydroxy-Butyrate | mitochondrion | 2.3.1.9 | - | 9553943, 3126356
GTHO: Glutathione Oxidoreductase | Proton + Nicotinamide Adenine Dinucleotide Phosphate - Reduced + Glutathione Disulfide (Oxidized Glutathione) => Nicotinamide Adenine Dinucleotide Phosphate + 2 Reduced Glutathione | cytosol | 1.8.1.7 | GSR | 10708558
GTHOm: Glutathione Oxidoreductase | Proton + Nicotinamide Adenine Dinucleotide Phosphate - Reduced + Glutathione Disulfide (Oxidized Glutathione) => Nicotinamide Adenine Dinucleotide Phosphate + 2 Reduced Glutathione | mitochondrion | 1.8.1.7 | GSR | 10708558, 15149466
P5CDm: 1-Pyrroline-5-Carboxylate Dehydrogenase, Mitochondrial | 2 Water + Nicotinamide Adenine Dinucleotide + 1-Pyrroline-5-Carboxylate => Proton + Nicotinamide Adenine Dinucleotide - Reduced + L-Glutamate | mitochondrion | 1.5.1.12 | ALDH4A1 or ALDH4A1 | 8621661, 9700195
HMR_3831: Aspartate Ammonia-Lyase | L-Aspartate => Ammonium + Fumarate | cytosol | 4.3.1.1 | FH | -

Genes: ABAT, GPT, GPT2, CPS1, GAD1, GAD2, GLUD2, GLUD1, GLS, GLS2, GSR, ALDH4A1, ALDH5A1, GLUL, LGSN, FH